Oxidative phosphorylation in Felis catus (Cat) (Felis silvestris catus)

Class: Energy metabolism

Member: Cytochrome c oxidase subunit 1, gene MT-CO1, UniProt P48888, EC 7.1.1.9
  4 Fe(II)-[cytochrome c] + O2 + 8 H(+)(in) => 4 Fe(III)-[cytochrome c] + 2 H2O + 4 H(+)(out) [RHEA:11436]
  Cofactors: heme, Cu cation
  Location: Mitochondrion inner membrane; Multi-pass membrane protein
  Function: Component of the cytochrome c oxidase, the last enzyme in the mitochondrial electron transport chain which drives oxidative phosphorylation. The respiratory chain contains 3 multisubunit complexes succinate dehydrogenase (complex II, CII), ubiquinol-cytochrome c oxidoreductase (cytochrome b-c1 complex, complex III, CIII) and cytochrome c oxidase (complex IV, CIV), that cooperate to transfer electrons derived from NADH and succinate to molecular oxygen, creating an electrochemical gradient over the inner membrane that drives transmembrane transport and the ATP synthase. Cytochrome c oxidase is the component of the respiratory chain that catalyzes the reduction of oxygen to water. Electrons originating from reduced cytochrome c in the intermembrane space (IMS) are transferred via the dinuclear copper A center (CU(A)) of subunit 2 and heme A of subunit 1 to the active site in subunit 1, a binuclear center (BNC) formed by heme A3 and copper B (CU(B)). The BNC reduces molecular oxygen to 2 water molecules using 4 electrons from cytochrome c in the IMS and 4 protons from the mitochondrial matrix.
  Evidence for the pathway: by similarity
